L-tryptophan biosynthesis in Thermoplasma acidophilum (strain ATCC 25905 / DSM 1728 / JCM 9062 / NBRC 15155 / AMRC-C165)

Class: Amino-acid biosynthesis

Sub-pathway: L-tryptophan from chorismate
Step 2 of 5: Anthranilate phosphoribosyltransferase, gene trpD (Ta0804), UniProt Q9HK06, EC 2.4.2.18
  N-(5-phospho-beta-D-ribosyl)anthranilate + diphosphate = 5-phospho-alpha-D-ribose 1-diphosphate + anthranilate [RHEA:11768]
  Cofactors: Mg(2+)
  Evidence for the pathway: by sequence model
Step 4 of 5: Indole-3-glycerol phosphate synthase, gene trpC (Ta0808), UniProt Q9HK02, EC 4.1.1.48
  1-(2-carboxyphenylamino)-1-deoxy-D-ribulose 5-phosphate + H(+) = (1S,2R)-1-C-(indol-3-yl)glycerol 3-phosphate + CO2 + H2O [RHEA:23476]
Step 5 of 5: Tryptophan synthase beta chain, gene trpB (Ta0669), UniProt Q9HKD2, EC 4.2.1.20
  (1S,2R)-1-C-(indol-3-yl)glycerol 3-phosphate + L-serine = D-glyceraldehyde 3-phosphate + L-tryptophan + H2O [RHEA:10532]
  Cofactors: pyridoxal 5'-phosphate
  Function: The beta subunit is responsible for the synthesis of L-tryptophan from indole and L-serine.
